Isopentadecanoyllipoteichoic acid (n=24), linked, N-acetyl-D-glucosamine (cpd15770) in ModelSEED biochemistry

formula C309H540N24O255P24, charge -24, mass 9408.0

Formed in:
- 24 UDP-N-acetylglucosamine + Isopentadecanoyllipoteichoic acid (n=24), linked, unsubstituted <=> 24 UDP + 24 H+ + Isopentadecanoyllipoteichoic acid (n=24), linked, N-acetyl-D-glucosamine (rxn10313, EC 2.7.8.-)
Consumed in:
- 0.004866 Palmitoyllipoteichoic acid (n=24), linked, unsubstituted + 0.001122 Myristoyllipoteichoic acid (n=24), linked, unsubstituted + 0.001761 Stearoyllipoteichoic acid (n=24), linked, unsubstituted + 0.003687 Isoheptadecanoyllipoteichoic acid (n=24), linked, unsubstituted + 0.008667 Anteisoheptadecanoyllipoteichoic acid (n=24), linked, unsubstituted + 0.0005365 Isotetradecanoyllipoteichoic acid (n=24), linked, unsubstituted + 0.009356 Isopentadecanoyllipoteichoic acid (n=24), linked, unsubstituted + 0.01585 Anteisopentadecanoyllipoteichoic acid (n=24), linked, unsubstituted + 0.002264 Isohexadecanoyllipoteichoic acid (n=24), linked, unsubstituted + 0.002269 Palmitoyllipoteichoic acid (n=24), linked, glucose substituted + 0.0005201 Myristoyllipoteichoic acid (n=24), linked, glucose substituted + 0.0008257 Stearoyllipoteichoic acid (n=24), linked, glucose substituted + 0.001724 Isoheptadecanoyllipoteichoic acid (n=24), linked, glucose substituted + 0.004053 Anteisoheptadecanoyllipoteichoic acid (n=24), linked, glucose substituted + 0.0002488 Isotetradecanoyllipoteichoic acid (n=24), linked, glucose substituted + 0.00435 Isopentadecanoyllipoteichoic acid (n=24), linked, glucose substituted + 0.00737 Anteisopentadecanoyllipoteichoic acid (n=24), linked, glucose substituted + 0.001056 Isohexadecanoyllipoteichoic acid (n=24), linked, glucose substituted + 0.002032 Palmitoyllipoteichoic acid (n=24), linked, N-acetyl-D-glucosamine + 0.0004655 Myristoyllipoteichoic acid (n=24), linked, N-acetyl-D-glucosamine + 0.0007401 Stearoyllipoteichoic acid (n=24), linked, N-acetyl-D-glucosamine + 0.001545 Isoheptadecanoyllipoteichoic acid (n=24), linked, N-acetyl-D-glucosamine + 0.003631 Anteisoheptadecanoyllipoteichoic acid (n=24), linked, N-acetyl-D-glucosamine + 0.0002227 Isotetradecanoyllipoteichoic acid (n=24), linked, N-acetyl-D-glucosamine + 0.003895 Isopentadecanoyllipoteichoic acid (n=24), linked, N-acetyl-D-glucosamine + 0.006599 Anteisopentadecanoyllipoteichoic acid (n=24), linked, N-acetyl-D-glucosamine + 0.0009457 Isohexadecanoyllipoteichoic acid (n=24), linked, N-acetyl-D-glucosamine + 0.006441 Palmitoyllipoteichoic acid (n=24), linked, D-alanine substituted + 0.00148 Myristoyllipoteichoic acid (n=24), linked, D-alanine substituted + 0.002339 Stearoyllipoteichoic acid (n=24), linked, D-alanine substituted + 0.004889 Isoheptadecanoyllipoteichoic acid (n=24), linked, D-alanine substituted + 0.01149 Anteisoheptadecanoyllipoteichoic acid (n=24), linked, D-alanine substituted + 0.0007078 Isotetradecanoyllipoteichoic acid (n=24), linked, D-alanine substituted + 0.01236 Isopentadecanoyllipoteichoic acid (n=24), linked, D-alanine substituted + 0.02094 Anteisopentadecanoyllipoteichoic acid (n=24), linked, D-alanine substituted + 0.002997 Isohexadecanoyllipoteichoic acid (n=24), linked, D-alanine substituted <=> Lipoteichoic acid content (rxn10200)
- 2.64e-05 Isoheptadecanoyllipoteichoic acid (n=24), linked, N-acetyl-D-glucosamine + 2.67e-05 Isotetradecanoyllipoteichoic acid (n=24), linked, N-acetyl-D-glucosamine + 2.66e-05 Isopentadecanoyllipoteichoic acid (n=24), linked, N-acetyl-D-glucosamine + 2.65e-05 Isohexadecanoyllipoteichoic acid (n=24), linked, N-acetyl-D-glucosamine <=> Isobranched, N-acetyl-D-glucosamine lipoteichoic acid (rxn12478)